Reaction: alpha-D-glucose 1-phosphate (MNXM1364214) + D-gluconate (MNXM341) = 4-O-beta-D-glucopyranosyl-D-gluconate (MNXM59651) + phosphate (MNXM9)
Mass and charge balanced.
Compounds:
- alpha-D-glucose 1-phosphate (MNXM1364214; chebi:58601), C6H11O9P, charge -2, SMILES O=P([O-])([O-])O[C@H]1O[C@H](CO)[C@@H](O)[C@H](O)[C@H]1O
- D-gluconate (MNXM341; chebi:18391), C6H11O7, charge -1, SMILES O=C([O-])[C@H](O)[C@@H](O)[C@H](O)[C@H](O)CO
- 4-O-beta-D-glucopyranosyl-D-gluconate (MNXM59651; chebi:76825), C12H21O12, charge -1, SMILES O=C([O-])[C@H](O)[C@@H](O)[C@H](O[C@@H]1O[C@H](CO)[C@@H](O)[C@H](O)[C@H]1O)[C@H](O)CO
- phosphate (MNXM9; chebi:43474), HO4P, charge -2, SMILES [H]OP(=O)([O-])[O-]

The same reaction in each source database:
- KEGG: Cellobionate + Orthophosphate <=> D-Glucose 1-phosphate + D-Gluconic acid
- MetaCyc: cellobionate + phosphate <=> alpha-D-glucopyranose 1-phosphate + D-gluconate
- Rhea: 4-O-beta-D-glucopyranosyl-D-gluconate + phosphate = D-gluconate + alpha-D-glucose 1-phosphate
- SABIO-RK: alpha-D-Glucose 1-phosphate + D-Gluconate = Phosphate + Cellobionic acid
- ModelSEED: Phosphate + 4-O-beta-D-glucopyranosyl-D-gluconate = Glucose-1-phosphate + GLCN

Names: 4-O-beta-D-glucopyranosyl-D-gluconate:phosphate alpha-D-glucosyltransferase; cellobionic acid phosphorylase
EC numbers: 2.4.1.321 (cellobionic acid phosphorylase)
Source identifiers: KEGG R10832, MetaCyc RXN-15204, Rhea 11564, SABIO-RK 14120, ModelSEED rxn43135
MetaNetX MNXR114147
